EGF-containing fibulin-like extracellular matrix protein 1
KEGG ortholog K18262
Symbol: EFEMP1, FBLN3

## Diseases
  Cutis laxa (H00557)
  Primary open angle glaucoma (H00612)
  Familial flecked retina syndrome (H00825)
  Doyne honeycomb retinal dystrophy (H02110)

## Functional classification
  KEGG Orthology (KO) > Brite Hierarchies > Protein families: signaling and cellular processes > Exosome
  KEGG Orthology (KO) > Brite Hierarchies > Protein families: signaling and cellular processes > Domain-containing proteins not elsewhere classified
  Exosome > Exosomal proteins > Exosomal proteins of other body fluids (saliva and urine)
  Domain-containing proteins not elsewhere classified > EGF-like domain-containing proteins > hEGF / cEGF domain-containing proteins

## Genes in model organisms
  Homo sapiens (human): EFEMP1
  Mus musculus (house mouse): Efemp1
  Rattus norvegicus (rat): Efemp1
  Danio rerio (zebrafish): efemp1, si:ch73-173h19.3

## References
  Wakabayashi T et al. Fibulin-3 negatively regulates chondrocyte differentiation. Biochem Biophys Res Commun 391:1116-21 (2010) PMID:20005202
